iMM904: Transport, Peroxisomal
Organism: Saccharomyces cerevisiae S288C
44 reactions and 4 genes.

reaction | equation | compartment | EC | gene rule | PMID
AKG transporter  peroxisome | 2-Oxoglutarate [cytosol] <=> 2-Oxoglutarate [peroxisome/glyoxysome] | several | - | - | -
3  4 hydroxyphenyl pyruvate peroxisomal transport via proton symport | 3-(4-Hydroxyphenyl)pyruvate [cytosol] + H+ [cytosol] <=> 3-(4-Hydroxyphenyl)pyruvate [peroxisome/glyoxysome] + H+ [peroxisome/glyoxysome] | several | - | - | -
Acetylcarnitine transport out of peroxisome | O Acetylcarnitine [peroxisome/glyoxysome] => O Acetylcarnitine [cytosol] | several | - | - | -
Acetate transport  peroxisomal | Acetate [cytosol] <=> Acetate [peroxisome/glyoxysome] | several | - | - | -
ADPATP transporter  peroxisomal | ADP [peroxisome/glyoxysome] + ATP [cytosol] + H+ [peroxisome/glyoxysome] => ADP [cytosol] + ATP [peroxisome/glyoxysome] + H+ [cytosol] | several | - | ANT1 | -
Aspartate glutamate peroxisomal shuttle | L-Aspartate [cytosol] + L-Glutamate [peroxisome/glyoxysome] <=> L-Aspartate [peroxisome/glyoxysome] + L-Glutamate [cytosol] | several | - | - | -
AMPATP transporter  peroxisomal | AMP [peroxisome/glyoxysome] + ATP [cytosol] + H+ [peroxisome/glyoxysome] => AMP [cytosol] + ATP [peroxisome/glyoxysome] + H+ [cytosol] | several | - | ANT1 | -
CO2 peroxisomal transport | CO2 [cytosol] <=> CO2 [peroxisome/glyoxysome] | several | - | - | -
Carnitine acetylcarnitine carrier  peroxisomal | O Acetylcarnitine [peroxisome/glyoxysome] + L-Carnitine [cytosol] => O Acetylcarnitine [cytosol] + L-Carnitine [peroxisome/glyoxysome] | several | - | - | -
Carnitine transport into peroxsiome | L-Carnitine [cytosol] => L-Carnitine [peroxisome/glyoxysome] | several | - | - | -
4 hydroxy 2 oxoglutarate peroxisomal transport via diffusion | 4 Hydroxy 2 oxoglutarate [cytosol] <=> 4 Hydroxy 2 oxoglutarate [peroxisome/glyoxysome] | several | - | - | -
Cystathione peroxisomal transport | L-Cystathionine [cytosol] <=> L-Cystathionine [peroxisome/glyoxysome] | several | - | - | -
L erythro 4 hydroxyglutamate peroxisomal transport via diffusion | L erythro 4 Hydroxyglutamate [cytosol] <=> L erythro 4 Hydroxyglutamate [peroxisome/glyoxysome] | several | - | - | -
Fatty acid peroxisomal transport | Decanoate (n-C10:0) [cytosol] => Decanoate (n-C10:0) [peroxisome/glyoxysome] | several | - | - | -
Fatty acid peroxisomal transport | Dodecanoate (n-C12:0) [cytosol] => Dodecanoate (n-C12:0) [peroxisome/glyoxysome] | several | - | - | -
Fatty acid peroxisomal transport via ABC system | ATP [peroxisome/glyoxysome] + H2O [peroxisome/glyoxysome] + Tetradecanoyl-CoA (n-C14:0CoA) [cytosol] => ADP [peroxisome/glyoxysome] + H+ [peroxisome/glyoxysome] + Phosphate [peroxisome/glyoxysome] + Tetradecanoyl-CoA (n-C14:0CoA) [peroxisome/glyoxysome] | several | - | PXA1 and PXA2 | -
Fatty acid peroxisomal transport | Tetradecanoate (n-C14:0) [cytosol] => Tetradecanoate (n-C14:0) [peroxisome/glyoxysome] | several | - | - | -
Fatty acid peroxisomal transport via ABC system | ATP [peroxisome/glyoxysome] + H2O [peroxisome/glyoxysome] + Tetradecenoyl-CoA (n-C14:1CoA) [cytosol] => ADP [peroxisome/glyoxysome] + H+ [peroxisome/glyoxysome] + Phosphate [peroxisome/glyoxysome] + Tetradecenoyl-CoA (n-C14:1CoA) [peroxisome/glyoxysome] | several | - | PXA1 and PXA2 | -
Fatty acid peroxisomal transport | Tetradecenoate (n-C14:1) [cytosol] => Tetradecenoate (n-C14:1) [peroxisome/glyoxysome] | several | - | - | -
Fatty acyl CoA peroxisomal transport via ABC system | ATP [peroxisome/glyoxysome] + H2O [peroxisome/glyoxysome] + Palmitoyl-CoA (n-C16:0CoA) [cytosol] => ADP [peroxisome/glyoxysome] + H+ [peroxisome/glyoxysome] + Phosphate [peroxisome/glyoxysome] + Palmitoyl-CoA (n-C16:0CoA) [peroxisome/glyoxysome] | several | - | PXA1 and PXA2 | -
Fatty acid peroxisomal transport | Hexadecanoate (n-C16:0) [cytosol] => Hexadecanoate (n-C16:0) [peroxisome/glyoxysome] | several | - | - | -
Fatty acyl CoA peroxisomal transport via ABC system | ATP [peroxisome/glyoxysome] + H2O [peroxisome/glyoxysome] + Hexadecenoyl-CoA (n-C16:1CoA) [cytosol] => ADP [peroxisome/glyoxysome] + H+ [peroxisome/glyoxysome] + Hexadecenoyl-CoA (n-C16:1CoA) [peroxisome/glyoxysome] + Phosphate [peroxisome/glyoxysome] | several | - | PXA1 and PXA2 | -
Fatty acid peroxisomal transport | Hexadecenoate (n-C16:1) [cytosol] => Hexadecenoate (n-C16:1) [peroxisome/glyoxysome] | several | - | - | -
Fatty acyl CoA transport via ABC system | ATP [peroxisome/glyoxysome] + H2O [peroxisome/glyoxysome] + Stearoyl-CoA (n-C18:0CoA) [cytosol] => ADP [peroxisome/glyoxysome] + H+ [peroxisome/glyoxysome] + Phosphate [peroxisome/glyoxysome] + Stearoyl-CoA (n-C18:0CoA) [peroxisome/glyoxysome] | several | - | PXA1 and PXA2 | -
Fatty acyl CoA peroxisomal transport via ABC system | ATP [peroxisome/glyoxysome] + H2O [peroxisome/glyoxysome] + Octadecenoyl-CoA (n-C18:1CoA) [cytosol] => ADP [peroxisome/glyoxysome] + H+ [peroxisome/glyoxysome] + Octadecenoyl-CoA (n-C18:1CoA) [peroxisome/glyoxysome] + Phosphate [peroxisome/glyoxysome] | several | - | PXA1 and PXA2 | -
Fatty acyl CoA peroxisomal transport via ABC system | ATP [peroxisome/glyoxysome] + H2O [peroxisome/glyoxysome] + Octadecynoyl CoA n C182CoA [cytosol] => ADP [peroxisome/glyoxysome] + H+ [peroxisome/glyoxysome] + Octadecynoyl CoA n C182CoA [peroxisome/glyoxysome] + Phosphate [peroxisome/glyoxysome] | several | - | PXA1 and PXA2 | -
Fatty acid peroxisomal transport | Tetracosanoate n C240 [cytosol] => Tetracosanoate n C240 [peroxisome/glyoxysome] | several | - | FAT1 | -
Fatty acid peroxisomal transport | Hexacosanoate n C260 [cytosol] => Hexacosanoate n C260 [peroxisome/glyoxysome] | several | - | FAT1 | -
Fatty acid peroxisomal transport | Octanoate (n-C8:0) [cytosol] => Octanoate (n-C8:0) [peroxisome/glyoxysome] | several | - | - | -
Glyoxylate transport  peroxisomal | Glyoxylate [cytosol] <=> Glyoxylate [peroxisome/glyoxysome] | several | - | - | -
H2O transport  peroxisomal | H2O [cytosol] <=> H2O [peroxisome/glyoxysome] | several | - | - | -
Homocysteine peroxisomal transport via proton symport | H+ [cytosol] + L-Homocysteine [cytosol] <=> H+ [peroxisome/glyoxysome] + L-Homocysteine [peroxisome/glyoxysome] | several | - | - | -
Fatty acid intracellular transport | Hexacosanoyl CoA n C260CoA [cytosol] <=> Hexacosanoyl CoA n C260CoA [peroxisome/glyoxysome] | several | - | - | -
Ammonia peroxisomal transport | Ammonium [cytosol] <=> Ammonium [peroxisome/glyoxysome] | several | - | - | -
NMN peroxisomal transport via proton symport | H+ [cytosol] + NMN [cytosol] <=> H+ [peroxisome/glyoxysome] + NMN [peroxisome/glyoxysome] | several | - | - | -
Phosphate peroxisomal transport via proton symport | H+ [cytosol] + Phosphate [cytosol] <=> H+ [peroxisome/glyoxysome] + Phosphate [peroxisome/glyoxysome] | several | - | - | -
Pyruvate peroxisomal transport via proton symport | H+ [cytosol] + Pyruvate [cytosol] <=> H+ [peroxisome/glyoxysome] + Pyruvate [peroxisome/glyoxysome] | several | - | - | -
Oxidized thioredoxin peroxisomal transport via diffusion | Oxidized thioredoxin [cytosol] <=> Oxidized thioredoxin [peroxisome/glyoxysome] | several | - | - | -
Reduced thioredoxin peroxisomal transport via diffusion | Reduced thioredoxin [cytosol] <=> Reduced thioredoxin [peroxisome/glyoxysome] | several | - | - | -
Fatty acid intracellular transport | Tetracosanoyl CoA n C240CoA [cytosol] <=> Tetracosanoyl CoA n C240CoA [peroxisome/glyoxysome] | several | - | - | -
Tyrosine peroxisomal transport via proton symport | H+ [cytosol] + L-Tyrosine [cytosol] <=> H+ [peroxisome/glyoxysome] + L-Tyrosine [peroxisome/glyoxysome] | several | - | - | -
Citrateisocitrate antiport into peroxisome | Citrate [cytosol] + Isocitrate [peroxisome/glyoxysome] <=> Citrate [peroxisome/glyoxysome] + Isocitrate [cytosol] | several | - | - | -
Citratemalate antiport into peroxisome | Citrate [peroxisome/glyoxysome] + L-Malate [cytosol] <=> Citrate [cytosol] + L-Malate [peroxisome/glyoxysome] | several | - | - | -
Malateoxaloacetate shuttle | L-Malate [peroxisome/glyoxysome] + Oxaloacetate [cytosol] <=> L-Malate [cytosol] + Oxaloacetate [peroxisome/glyoxysome] | several | - | - | -